Pathway: glycolysis
Organism: Staphylococcus aureus (strain JH1)

Class: Carbohydrate degradation

Sub-pathway: D-glyceraldehyde 3-phosphate and glycerone phosphate from D-glucose
Step 3 of 4: ATP-dependent 6-phosphofructokinase, gene pfkA (SaurJH1_1789), UniProt A6U2G5, EC 2.7.1.11
  beta-D-fructose 6-phosphate + ATP = beta-D-fructose 1,6-bisphosphate + ADP + H(+) [RHEA:16109]
  Cofactors: Mg(2+)
  Regulation: Allosterically activated by ADP and other diphosphonucleosides, and allosterically inhibited by phosphoenolpyruvate.
  Location: Cytoplasm
  Evidence for the pathway: by sequence model
Step 4 of 4: Fructose-bisphosphate aldolase class 1, gene fda (SaurJH1_2682), UniProt A6U4Y6, EC 4.1.2.13
  beta-D-fructose 1,6-bisphosphate = D-glyceraldehyde 3-phosphate + dihydroxyacetone phosphate [RHEA:14729]
  Evidence for the pathway: by sequence model

Sub-pathway: D-glyceraldehyde 3-phosphate from glycerone phosphate
Step 1 of 1: Triosephosphate isomerase, gene tpiA (SaurJH1_0815), UniProt A6TZQ3, EC 5.3.1.1
  D-glyceraldehyde 3-phosphate = dihydroxyacetone phosphate [RHEA:18585]
  Location: Cytoplasm
  Function: Involved in the gluconeogenesis. Catalyzes stereospecifically the conversion of dihydroxyacetone phosphate (DHAP) to D-glyceraldehyde-3-phosphate (G3P).
  Evidence for the pathway: by sequence model

Sub-pathway: pyruvate from D-glyceraldehyde 3-phosphate
Step 2 of 5: Phosphoglycerate kinase, gene pgk (SaurJH1_0814), UniProt A6TZQ2, EC 2.7.2.3
  (2R)-3-phosphoglycerate + ATP = (2R)-3-phospho-glyceroyl phosphate + ADP [RHEA:14801]
  Location: Cytoplasm
  Evidence for the pathway: by sequence model
Step 3 of 5: 2,3-bisphosphoglycerate-dependent phosphoglycerate mutase, gene gpmA (SaurJH1_2490), UniProt A6U4E6, EC 5.4.2.11
  (2R)-2-phosphoglycerate = (2R)-3-phosphoglycerate [RHEA:15901]
  Evidence for the pathway: by sequence model
Step 4 of 5: Enolase, gene eno (SaurJH1_0817), UniProt A6TZQ5, EC 4.2.1.11
  (2R)-2-phosphoglycerate = phosphoenolpyruvate + H2O [RHEA:10164]
  Cofactors: Mg(2+)
  Location: Cytoplasm. Secreted. Cell surface
  Evidence for the pathway: by sequence model
